Pathway figure: Impaired immune system in patients with systemic lupus erythematosus (SLE)
Paper: The genetics of lupus: a functional perspective. Sandra G Guerra, et al. Arthritis Res Ther. 2012;14(3):211-211. PMC3446495, F1
Possible Homo sapiens genes, matched automatically to the figure's text: ITGAM, HLA-DRB1, IL10, APC, BLK, LYN, RASGRP3, NCF2, STAT4, PTPN22, TNFSF4, PDC, TNFAIP3, IRF5, TNIP1, IRF7, UBE2L3, IRF8, IFIH1

Caption: The impaired immune system in patients with systemic lupus erythematosus (SLE). Defective apoptotic clearance allows deposition of immune complexes which can stimulate B and T cells. Hyperactive B cells then produce auto-antibodies which activate complement, causing tissue damage. Plasmacytoid dendritic cells (pDCs) activated by immune complexes then release excessive interferon α/β (IFNα/β), again causing tissue damage. At each pathway, the known associated loci are indicated. All of the loci produce loss of both self-tolerance and autoimmunity, as seen in SLE. APC, antigen-presenting cell; BANK1, B-cell scaffold protein with ankyrin repeats 1; BLK, B lymphoid tyrosine kinase; HLA-DRB1, human leukocyte antigen-DRB1; IFIH1, interferon-induced helicase 1; IL10, interleukin-10; IRF, interferon regulatory factor; ITGAM, integrin, alpha M; LYN, V-yes-1 Yamaguchi sarcoma viral-related oncogene homolog; MHC, major histocompatibility complex; Mφ, microphage; NCF2, neutrophil cytosolic factor 2; PRDM1-ATG5, PR domain containing 1, with ZNF domain-autophagy-related 5 homolog; PTPN22, protein tyrosine phosphatase, non-receptor type 22; RasGRP3, RAS guanyl releasing protein 3; STAT4, signal transducer and activator of transcription 4; TCR, T-cell receptor; TNFAIP3, tumor necrosis factor, alpha-induced protein 3; TNFSF4, tumor necrosis factor superfamily, member 4; TNIP1, TNFAIP3- interacting protein 1; UBE2L3, ubiquitin-conjugating enzyme E2L 3.
